Silencing of miRNA-148a by hypermethylation activates the integrin-mediated signaling pathway in nasopharyngeal carcinoma
Silencing of miRNA-148a by hypermethylation activates the integrin-mediated signaling pathway in nasopharyngeal carcinoma. Hsin-Pai Li, et al. Oncotarget. 2014 Sep;5(17):7610-7624. PMC4202148, F6

In normal cells, hypomethylated miR-148a promoter allows the binding of transcription activator USF1, resulting in the activation of miR-148a expression. Mature miR-148a represses the protein expression of the integrin pathway downstream targets such as ITGB8, VAV2, ROCK1 and WASL, and thereby inhibits cell migration. Conversely, in NPC cells, hypermehtylated miR-148a promoter prevents the binding of USF1 and causes silencing of miR-148a. In the absence of miR-148a, NPC cells overexpress oncogenic integrin pathway targets and, in turn, trigger cell migration.

Automatic matches of the figure's words to Homo sapiens gene names (unchecked): USF1, ITGA11, ITGB8, VAV2, WASL, ROCK1
